EC 1.13.11.47, 3-hydroxy-4-oxoquinoline 2,4-dioxygenase (SABIO-RK enzyme)
Other names: 3-hydroxy-1H-quinolin-4-one 2,4-dioxygenase (CO-forming); (1H)-3-hydroxy-4-oxoquinoline 2,4-dioxygenase; 3-hydroxy-4-oxo-1,4-dihydroquinoline 2,4-dioxygenase; 3-hydroxy-4(1H)-one, 2,4-dioxygenase; quinoline-3,4-diol 2,4-dioxygenase
Class: Oxidoreductases > Acting on single donors with incorporation of molecular oxygen > With incorporation of two atoms of oxygen

Reactions measured:
- O2 + Quinoline-3,4-diol <-> Carbon monoxide + Formylanthranilate
- O2 + 2-Methylquinoline-3,4-diol <-> Carbon monoxide + N-Acetylanthranilate
- O2 + 3-Hydroxy-1H-quinolin-4-one <-> Carbon monoxide + Formylanthranilate